Pathway figure: Repetitive hypoxic preconditioning suppresses adaptive immune responses in resident B cells prior to stroke
Paper: Repetitive hypoxic preconditioning induces an immunosuppressed B cell phenotype during endogenous protection from stroke. Nancy L Monson, et al. J Neuroinflammation. 2014;11:22-22. PMC3926678, F5
Text mining of the figure suggests these Homo sapiens genes: IL12A, CTNNB1, CD40, PIAS4, BCL6, IL4, SET, IL17RA, GALNT2, STAT1, IRF4, IRF1, CCR7, STAT2, BCL3, STAT6, TNF, BAX, EP300, IRF3, CREBBP, REL, NFKBIB, CALR, HLA-G, HLA-DRA, HLA-DMA, HLA-DOB, HLA-E, HLA-DRB1, HLA-B, H2AB1, HLA-DQB1
Text mining of the figure suggests these Mus musculus genes: Il12a, Ctnnb1, Cd40, Pias4, Bcl6, Il4, Set, Il17ra, Galnt2, Stat1, Irf4, Irf1, Ccr7, Stat2, Bcl3, Stat6, Tnf, Bax, Ep300, Irf3, Crebbp, Rel, Nfkbib, Calr, H2-M3, Tag, H2-DMa, H2-Ob, H2-Eb1, H2-Q, H2-Ab1

Caption: Repetitive hypoxic preconditioning suppresses adaptive immune responses in resident B cells prior to stroke. (A) Microarray analysis predicted a repetitive hypoxic preconditioning (RHP)-induced activation of IL-4 in B-T cell interactions to suppress downstream transcriptional regulators interferon regulatory factor (IRF)1, IRF4, and IRF8 and the cytokine TNF. Downstream molecules are coded for upregulation (red) and downregulation (green) according to expression in the data set. Blue lines lead to inhibition, whereas yellow lines indicate interactions inconsistent with the state of the downstream molecule. (B) Major histocompatibility complex (MHC)-related transcription and receptor responses in RHP-treated B cells. All molecules shown are significantly downregulated (green) or upregulated (red) by RHP and are identified by gene name with the human homolog in parentheses below. (C) Heat map showing downregulated (blue) and upregulated (orange) biological function pathways related to protein synthesis, including antibody production, in RHP-treated B cells compared to untreated control mice. Significance is only shown for pathways with z-score > −2. All significance and graphs generated by Ingenuity Pathway Analysis software.
